CASR (Homo sapiens): relations recorded in Comparative Toxicogenomics Database
Gene-to-gene relations here were derived automatically, often by joining two papers through a shared chemical. They need not mean that one gene acts on the other.

CASR catalyses a step that precedes the step catalysed by PTH [PMID 15891005, 17041782, 21562303]; VDR [PMID 15883634, 16048257, 17041782, 21562303].
CASR changes the state of ALG2 [PMID 17041782, 18997320, 19781536, 21562303]; ALOX5 [PMID 7577949, 17041782, 19781536, 21562303]; ALPP [PMID 16815919, 17041782, 19781536, 21562303]; ANXA5 [PMID 11578147, 16076491, 17041782, 19781536, 21562303]; AOC1 [PMID 12072962, 17041782, 19781536, 21562303]; BID [PMID 17041782, 19284563, 19781536, 21562303]; CALM1 [PMID 15381065, 15628869, 17041782, 19781536, 21562303]; CAPN1 [PMID 17041782, 19781536, 21562303, 31398423]; CDK5R1 [PMID 17041782, 18242949, 19781536, 21562303]; CP [PMID 17041782, 17242517, 19781536, 21562303]; F8 [PMID 11513607, 17041782, 19781536, 21562303]; GABBR1 [PMID 15627515, 17041782, 19781536, 21562303]; GABBR2 [PMID 15627515, 17041782, 19781536, 21562303]; GAST [PMID 9277405, 17041782, 19781536, 21562303]; IL1B [PMID 17041782, 19781536, 21320518, 21562303]; IL2 [PMID 17041782, 19781536, 21320518, 21562303]; ITGB1BP2 [PMID 17041782, 19781536, 21562303, 23184943]; ITIH1 [PMID 16768462, 17041782, 19781536, 21562303]; ITIH2 [PMID 16768462, 17041782, 19781536, 21562303]; ITPR1 [PMID 7874174, 33408296]; MAPK1 [PMID 17537980]; MAPK3 [PMID 17537980]; MARCO [PMID 17041782, 18836211, 19781536, 21562303]; MGP [PMID 17041782, 18369157, 19781536, 21562303]; MMP2 [PMID 17041782, 19781536, 21562303, 22314268].
CASR changes the state of MMP9 [PMID 17041782, 19781536, 21562303, 22314268]; OCLN [PMID 11054866, 17041782, 19781536, 21562303]; PCDH19 [PMID 17041782, 18469813, 19781536, 21562303]; PRL [PMID 6197504, 17041782, 19781536, 21562303]; PRLR [PMID 6197504, 17041782, 19781536, 21562303]; PTK2 [PMID 10640419, 11054866, 17041782, 19781536, 21562303, 29803841]; RYR1 [PMID 15381065, 15628869, 17041782, 19781536, 21562303]; S100A13 [PMID 16766622, 17041782, 19781536, 21562303]; S100A2 [PMID 17041782, 17239974, 19781536, 21562303]; S100A8 [PMID 17041782, 17050004, 19781536, 21562303]; S100A9 [PMID 17041782, 17050004, 19781536, 21562303]; SOD1 [PMID 17041782, 19781536, 21562303]; SUGT1 [PMID 17041782, 19781536, 21562303, 23184943]; TJP1 [PMID 11054866, 17041782, 19781536, 21562303]; TNFAIP6 [PMID 16768462, 17041782, 19781536, 21562303]; TNNC1 [PMID 17041782, 18212018, 19781536, 21562303]; UMOD [PMID 17041782, 19781536, 21562303, 35263610]; WNT5A [PMID 17041782, 19781536, 21562303, 24658506].
CASR controls expression of ACTA2 [PMID 19781536]; COL1A1 [PMID 19781536]; ICAM1 [PMID 19781536]; IL1B [PMID 19781536]; KRT1 [PMID 24658506]; LORICRIN [PMID 24658506]; TNF [PMID 19781536]; WNT5A [PMID 24658506].
CASR controls production of 1D-myo-inositol 1,4,5-trisphosphate [PMID 7874174]; Ca ++ [PMID 19781536]; Phosphorus [PMID 11589681].
CASR has its state changed by ADRA1A [PMID 20030735]; ADRA1B [PMID 20030735]; ADRA1D [PMID 20030735]; ADRA2A [PMID 20030735]; ADRA2B [PMID 20030735]; ADRA2C [PMID 20030735]; AGT [PMID 8063817, 11355880, 18065418, 18331727]; AKT1 [PMID 16094411]; ATP2B1 [PMID 7759551, 9144337, 11208605, 16452157, 17234811, 22047666]; ATP2B4 [PMID 16452157]; BDKRB1; BDKRB2 [PMID 15363968, 17571167, 18054572]; C5 [PMID 19284563, 19346296]; CAV3 [PMID 21294223]; CCL11 [PMID 10984371]; CCL13 [PMID 10984371]; CCL2 [PMID 10984371, 16771778]; CCL5 [PMID 10984371]; CCL7 [PMID 10984371]; CCR10 [PMID 12055238]; CCR4 [PMID 12055238]; CCR8 [PMID 12055238]; CCR9 [PMID 12055238]; CD28 [PMID 14607919]; CHRM1 [PMID 12456425].
CASR has its state changed by CHRNA7 [PMID 21051662, 21715663]; CHRNB2 [PMID 21715663]; CXCL10 [PMID 25833952]; CXCL12 [PMID 10984371, 11872090]; CXCL2 [PMID 25833952]; CXCL5 [PMID 25833952]; CXCL8 [PMID 10984371, 11298490, 15748943]; CXCL9 [PMID 12517959, 25833952]; CXCR1 [PMID 11298490, 12055238]; CXCR2 [PMID 11298490, 25833952]; CXCR3 [PMID 12055238, 12517959, 25833952]; CXCR4 [PMID 12055238]; CXCR5 [PMID 12055238]; CYP2E1 [PMID 19028543]; CYSLTR1 [PMID 8014876, 9934474, 10391245, 10462554, 10509933, 11093801 and 5 more]; CYSLTR2 [PMID 11093801]; EDN1 [PMID 19429182]; EGF [PMID 11527950]; F2 [PMID 2125206, 22244921]; F2RL1 [PMID 16793902, 17571167]; F2RL3 [PMID 16702038]; GPBAR1 [PMID 23022524]; HCAR3 [PMID 19237584]; HRH1 [PMID 2419744, 11238657, 19443731, 32061592]; HRH4 [PMID 11181941, 17507084].
CASR has its state changed by IFNG [PMID 23747339, 26609140]; IL1B [PMID 23747339]; ITPR1 [PMID 17241155]; KCNN4 [PMID 14985237]; KDR; KNG1 [PMID 10535458, 15363968, 18054572]; OR1D2 [PMID 21454470]; P2RX3 [PMID 12694404]; P2RX7; P2RY1 [PMID 12694404]; P2RY2; P2RY4 [PMID 12694404]; PAFAH1B1 [PMID 15001556]; PDGFB [PMID 19576918]; PKD1 [PMID 15001556]; PKD2 [PMID 15001556]; PLA2G1B [PMID 15528384]; PON2 [PMID 16141008]; PRKCE [PMID 16793902]; PRKD1 [PMID 15471852]; PTGDR2 [PMID 16256979]; PTGIR; PTH [PMID 16094769]; RYR1 [PMID 16372898, 18719443, 19191329]; SCT [PMID 1220513].
CASR has its state changed by SPHK1; STIM1 [PMID 18439569]; TGFA [PMID 9263032, 11527950]; TGFB1 [PMID 15703175]; TNF [PMID 18704935, 23747339, 26609140]; TRPA1 [PMID 17314320, 17684094, 19507004]; TRPC1 [PMID 24953315]; TRPC6 [PMID 11535132, 14551041, 21562303]; TRPM2 [PMID 22036725]; TRPM7 [PMID 19515901]; TRPV1 [PMID 11606325, 16597917, 17332266, 17508023, 19602228]; TRPV2; TRPV4 [PMID 18355916]; TRPV5 [PMID 23747339]; TRPV6 [PMID 17041782, 17292493, 19996302, 21146870, 30170189]; VEGFA [PMID 14551041, 30524369].
CASR is affected by CGP 52608 [PMID 28238834]; Ca ++ [PMID 8063817, 17041782, 17376781, 18065418]; N(alpha)-methyl-L-tryptophan [PMID 31054353]; Resveratrol [PMID 23557933]; SKF-96365 hydrochloride [PMID 21562303]; U-73122 [PMID 21562303]; aflatoxin B1 [PMID 27153756]; amikacin [PMID 19884751]; benzo[a]pyrene [PMID 27901495]; bisphenol A [PMID 31601247]; calcium dichloride [PMID 16316325, 17376781]; calyculin a [PMID 17376781]; chelerythrine [PMID 21562303]; flufenamic acid [PMID 21562303]; fulvestrant [PMID 31601247]; lanthanum atom [PMID 17041782, 21562303]; methotrexate [PMID 24449571]; neomycin; nickel atom [PMID 19781536]; rotenone [PMID 29955902]; spermine; strontium atom [PMID 15068510]; zoledronic acid [PMID 24714768].
CASR is in a complex with RORA.